# RCH2NHR'
KEGG compound C21299

Properties
* Formula: CH3N(R1)(R2)

Reactions
* RCH2NHR' + H2O + Oxygen <=> Aldehyde + R'NH2 + Hydrogen peroxide (R11354, EC 1.4.3.4)

Comment
* Generic compound in reaction hierarchy
* R2 = H

Cross-references
* PubChem: 318172279
